Organism: Homo sapiens
Assembly: Homodimer

Components:
- RELN (Reelin, UniProt P78509), 2 copies

Disease: Schizophrenia [MONDO:0005090]: a major psychotic disorder characterized by abnormalities in the perception or expression of reality. It affects the cognitive and psychomotor functions. Common clinical signs and symptoms include delusions, hallucinations, disorganized thinking, and retreat from reality.; Lissencephaly syndrome, Norman-Roberts type [MONDO:0009760]: characterised by the association of lissencephaly type I with craniofacial anomalies (severe microcephaly, a low sloping forehead, a broad and prominent nasal bridge and widely set eyes) and postnatal growth retardation.; Temporal lobe epilepsy [EFO:0000773]: a localization-related (focal) form of epilepsy characterized by recurrent seizures that arise from foci within the temporal lobe, most commonly from its mesial aspect. A wide variety of psychic phenomena may be associated, including illusions, hallucinations, dyscognitive states, and affective experiences. The majority of complex partial seizures (see epilepsy, complex partial) originate from the temporal lobes. Temporal lobe seizures may be classified by etiology as cryptogenic, familial, or symptomatic (i.e., related to an identified disease process or lesion).; Ataxia [HP:0001251]: Cerebellar ataxia refers to ataxia due to dysfunction of the cerebellum. This causes a variety of elementary neurological deficits including asynergy (lack of coordination between muscles, limbs and joints), dysmetria (lack of ability to judge distances that can lead to under- oder overshoot in grasping movements), and dysdiadochokinesia (inability to perform rapid movements requiring antagonizing muscle groups to be switched on and off repeatedly).; Cerebellar hypoplasia [HP:0001321]: underdevelopment of the cerebellum.; Autism spectrum disorder [EFO:0003756]: a spectrum of developmental disorders that includes autism, Asperger syndrome, and Rett syndrome. Signs and symptoms include poor communication skills, defective social interactions, and repetitive behaviours.; Bipolar disorder [MONDO:0004985]: a disorder of the brain that causes unusual shifts in mood, energy, activity levels and the ability to carry out day-to-day tasks. Often these moods range and shift from periods of elation and energized behaviour to those of hopelessness and depression.; Depressive disorder [MONDO:0002050]: a melancholy feeling of sadness and despair.; Alzheimer's disease [MONDO:0004975]: a progressive, neurodegenerative disease characterized by loss of function and death of nerve cells in several areas of the brain leading to loss of cognitive function such as memory and language.
EC: 3.4.21
Evidence: biological system reconstruction evidence based on inference from background scientific knowledge used in manual assertion (ECO:0005547)
References: PMID 27303268, PMID 21844191, PMID 10880573, PMID 28588454, PMID 10571240, PMID 10939329, PMID 10612399, PMID 28265585

Complex: Reelin complex
Complex Portal accession: CPX-4424
Also called: Reelin homodimer

Extracellular matrix, multifunctional signal glycoprotein complex that is secreted by Cajal-Retzius cells in marginal regions of the cerebral cortex and the hippocampus in the embryonic brain and by GABAergic interneurons in the adult brain. Binds to a variety of membrane receptors, such as the extracellular domains of lipoprotein receptors VLDLR (P98155) and LRP8 (APOER2, Q14114), both in a calcium-dependent manner, to Cadherin-related neuronal receptors (CNRs) or to alpha3beta1 integrin (CPX-1797). Receptor binding induces phosphorylation cascades, usually initiated by the phosphorylation of intracellular receptor adaptor protein DAB1 (O75553) or kinase LIMK1 (P53667). Also modulates phosphorylation of TAU (P10636). Eventually, Reelin induces receptor clustering, particularly of VLDLR, and internalization of a Reelin-receptor complex results in Reelin degradation. Reeling-induced signaling affects the dynamics of the actin and microtubular cytoskeleton as well as membrane trafficking through the regulation of the activity of small GTPases. It affects polarization, differentiation, neuronal migration and layer formation in the cerebral cortex, the hippocampus or the cerebellum of the embryonic brain as well as migration of sympathetic preganglionic neurons in the spinal cord, where it seems to act as a barrier to neuronal migration. Also affects neuron growth, maturation, and synaptic activity in the postnatal and adult brain. Abnormal Reelin expression in the brain can cause a range of neurologically-abnormal symptoms, including tremors, ataxia, lissencephaly, cerebellar hypoplasia and malformation of cellular layers throughout the brain and it is implicated in a number of neuropsychiatric disorders including autism, schizophrenia, bipolar disorder, depression and Alzheimer's disease.

Properties: Each Reelin subunit is composed of a signal peptide, an F-spondin-like Reeler domain, a unique region named "H" that is subdivided in three subdomains termed X, Y and Z, eight Reelin-specific repeats (RR1-8), and a positively charged sequence at the C-terminus. APOER2 and VLDLR as well as the calcium ion(s) bind to the central Reelin-specific repeats. Two Reelin subunits that bind each other by way of a disulfide-bond at C2100 and several non-covalent bonds form the basic complex unit. Subsequently, several homodimers form oligomeric supercomplexes.

Gene Ontology: regulation of neuron differentiation (GO:0045664); regulation of neuron migration (GO:2001222); regulation of synaptic activity (GO:0060025); positive regulation of protein phosphorylation (GO:0001934); reelin-mediated signaling pathway (GO:0038026); lipoprotein particle receptor binding (GO:0070325); reelin complex (GO:0110157); extracellular space (GO:0005615); integrin binding (GO:0005178)